MNXR185237: reaction in the MetaNetX namespace

Reaction: ligated-tRNAs-with-2prime-5prime-linkage = Pre-tRNA-5-prime-half-molecules + Pre-tRNA-3-prime-half-molecules
Not balanced or not checked.
EC numbers: 6.5.1.-

The same reaction in each source database:
- ModelSEED rxn43565: Pre-tRNA-3-prime-half-molecules + Pre-tRNA-5-prime-half-molecules = ligated-tRNAs-with-2prime-5prime-linkage
